Reaction: H+ + NADPH + Cyclohex-2-enone <-> NADP+ + Cyclohexanone (SABIO-RK)
MetaNetX Reaction: MNXR133216

Bacillus subtilis: NADPH dehydrogenase (EC 1.6.99.1), namA (P54550). Source: Structural and functional impairment of an Old Yellow Enzyme homologue upon affinity tag incorporation (PMID 15249051).
  H+ + Cyclohex-2-enone + NADPH => Cyclohexanone + NADP+; recombinant; pH 7.5, 25 °C; kcat 1.2 s^-1, concentration(NADPH) 0.0001 M, Km(Cyclohex-2-enone) 0.000186 M, concentration(unknown compound) 1.03e-07 M, kcat/Km(Cyclohex-2-enone) 6500 M^-1 s^-1